Relations of Homo sapiens all-trans-13,14-dihydroretinol in HumanCyc, through Pathway Commons
Pathway Commons derived these pairs by rule from the database's reactions. Any PMIDs belong to those reactions, and may not test the pair.

all-trans-13,14-dihydroretinol is used to produce all-trans-retinol; hydrogen donor.
all-trans-13,14-dihydroretinol reacts with acceptor.